Curated chemical-gene interactions, Comparative Toxicogenomics Database
Organism: Mus musculus

Effects on cell and tissue processes:
- the compound affects regulation of transmission of nerve impulse, in Brain (PMID 34999156)

Compound: Ibogaine (MeSH D007050)
